Dimethylallyl diphosphate biosynthesis in Psychrobacter arcticus (strain DSM 17307 / VKM B-2377 / 273-4)

Class: Isoprenoid biosynthesis

Sub-pathway: dimethylallyl diphosphate from (2E)-4-hydroxy-3-methylbutenyl diphosphate
Step 1 of 1: 4-hydroxy-3-methylbut-2-enyl diphosphate reductase, gene ispH (Psyc_1722), UniProt Q4FQY8, EC 1.17.7.4
  isopentenyl diphosphate + 2 oxidized [2Fe-2S]-[ferredoxin] + H2O = (2E)-4-hydroxy-3-methylbut-2-enyl diphosphate + 2 reduced [2Fe-2S]-[ferredoxin] + 2 H(+) [RHEA:24488]
  dimethylallyl diphosphate + 2 oxidized [2Fe-2S]-[ferredoxin] + H2O = (2E)-4-hydroxy-3-methylbut-2-enyl diphosphate + 2 reduced [2Fe-2S]-[ferredoxin] + 2 H(+) [RHEA:24825]
  Cofactors: [4Fe-4S] cluster
  Function: Catalyzes the conversion of 1-hydroxy-2-methyl-2-(E)-butenyl 4-diphosphate (HMBPP) into a mixture of isopentenyl diphosphate (IPP) and dimethylallyl diphosphate (DMAPP). Acts in the terminal step of the DOXP/MEP pathway for isoprenoid precursor biosynthesis.
  Evidence for the pathway: by sequence model
